Cigarette smoke promotes the progression of non-small cell lung cancer by activating ERK1/2-FOXC1 axis to induce epithelial-mesenchymal transition
Cigarette smoke promotes the progression of non-small cell lung cancer by activating ERK1/2-FOXC1 axis to induce epithelial-mesenchymal transition. Rui Wang, et al. Cancer Cell Int. 2026;26(NA). PMC13020050, F12

The schematic diagram indicates that cigarette smoke promotes the proliferation and metastasis of NSCLC by activating the ERK1/2 signaling pathway to upregulate the expression of FOXC1

Candidate Homo sapiens genes, from OCR of the figure and alias matching: CDH1, CDH2, MMP2, FOXC1, MMP9, CDK2
